Equation: sarcosine + O2 + H2O = methylamine + glyoxylate + H2O2
Participants:
- sarcosine [sarcosine zwitterion]: CHEBI:57433; formula C3H7NO2, charge 0; SMILES C[NH2+]CC(=O)[O-]
- O2 [dioxygen]: CHEBI:15379; formula O2, charge 0; SMILES O=O
- H2O [water]: CHEBI:15377; formula H2O, charge 0; SMILES O
- methylamine [methylammonium]: CHEBI:59338; formula CH6N, charge 1; SMILES C[NH3+]
- glyoxylate: CHEBI:36655; formula C2HO3, charge -1; SMILES O=CC(=O)[O-]
- H2O2 [hydrogen peroxide]: CHEBI:16240; formula H2O2, charge 0; SMILES OO
Reaction SMILES (left to right): C[NH2+]CC(=O)[O-].O=O.[H]O[H]>>C[NH3+].[H]C(=O)C(=O)[O-].[H]OO[H]
Status: approved, chemically balanced.

Enzymes curated in Swiss-Prot (5 proteins, 5 organisms):
- Bacillus subtilis (strain 168): thiO (O31616; experimental; PMID:11744710, PMID:19864430, PMID:9827558)
- Geobacillus kaustophilus (strain HTA426): thiO (Q5L2C2; experimental; PMID:17894345)
- Pseudomonas putida (strain ATCC 47054 / DSM 6125 / CFBP 8728 / NCIMB 11950 / KT2440): thiO (Q88Q83; experimental; PMID:26875494)
- Bacillus licheniformis: thiO (S5FMM4; by similarity)
- Pseudomonas aeruginosa (strain ATCC 15692 / DSM 22644 / CIP 104116 / JCM 14847 / LMG 12228 / 1C / PRS 101 / PAO1): thiO (P33642; by similarity)

Literature: PMID:11744710, PMID:9827558, PMID:26920475, PMID:19864430

Enzyme classification: EC 1.4.3.19, glycine oxidase
Gene Ontology function: GO:0043799 glycine oxidase activity
Cross-references: MetaCyc RXN-8673; KEGG R05862
Rhea entry RHEA:15165.
